Selenocysteinyl-tRNA(Sec) biosynthesis in Aster yellows witches'-broom phytoplasma (strain AYWB)

Class: Aminoacyl-tRNA biosynthesis

Sub-pathway: L-seryl-tRNA(Sec) from L-serine and tRNA(Sec)
Step 1 of 1: Serine--tRNA ligase, gene serS (AYWB_632), UniProt Q2NIJ4, EC 6.1.1.11
  tRNA(Ser) + L-serine + ATP = L-seryl-tRNA(Ser) + AMP + diphosphate + H(+) [RHEA:12292]
  tRNA(Sec) + L-serine + ATP = L-seryl-tRNA(Sec) + AMP + diphosphate + H(+) [RHEA:42580]
  Location: Cytoplasm
  Function: Catalyzes the attachment of serine to tRNA(Ser). Is also able to aminoacylate tRNA(Sec) with serine, to form the misacylated tRNA L-seryl-tRNA(Sec), which will be further converted into selenocysteinyl-tRNA(Sec).
  Evidence for the pathway: by sequence model
